CCR5-CXCR4 complex
Homo sapiens, CORUM

Functions: chemotaxis; G protein-coupled receptor signaling pathway; chemokine-mediated signaling pathway
Drugs: In T cells and monocytes that negative binding cooperativity takes place between the binding pockets of the receptors, demonstrating their functional interaction in leukocytes. Specific antagonists of one receptor (TAK-779 or AMD3100) lead to functional cross-inhibition of the others. Using the air pouch model in mice, the study shows that the CCR2 and CCR5 antagonist TAK-779 inhibits cell recruitment promoted by the CXCR4 agonist SDF-1 alpha, demonstrating that cross-inhibition by antagonists also occurs in vivo. Thus, antagonists of the therapeutically important chemokine receptors regulate the functional properties of other receptors to which they do not bind directly with important implications for the use of these agents in vivo (PMID: 19758998).
Cell line: HEK-293T cells
Purification: bioluminescence resonance energy transfer
Reference: PMID 19758998

Subunits (2):
- CCR5 (C-C motif chemokine receptor 5): C-C chemokine receptor type 5
- CXCR4 (C-X-C motif chemokine receptor 4): C-X-C chemokine receptor type 4
